Curated chemical-gene interactions, Comparative Toxicogenomics Database (part 6 of 10)
Organism: Mus musculus

- SLC22A2 protein affects the susceptibility to the compound (PMID 31493026)
- [SLC22A2 protein affects the susceptibility to the compound] which affects the expression of SPRR1A protein (PMID 31493026)
- SLC22A2 protein results in increased susceptibility to the compound (PMID 21599003)
- [Copper Sulfate results in decreased activity of SLC31A1 protein] which results in decreased uptake of the compound (PMID 20631178)
- SLC31A1 gene mutant form results in decreased susceptibility to the compound (PMID 16847145)
- SLC31A1 gene mutant form results in decreased uptake of and results in decreased susceptibility to the compound (PMID 16170571)
- SLC31A1 protein results in increased susceptibility to the compound (PMID 38462020)
- SLC31A1 protein results in increased uptake of the compound (PMID 16847145, 19509135, 20631178)
- SLC31A2 protein results in decreased uptake of and results in decreased abundance of the compound (PMID 24167251)
- SLC31A2 protein results in decreased uptake of the compound (PMID 19509135, 20930109)
- SLC39A8 protein results in increased susceptibility to the compound (PMID 30342059)
- SLC47A1 gene mutant form results in increased susceptibility to the compound (PMID 24001450)
- SLC47A1 protein affects the transport of the compound (PMID 24001450)
- SLC6A6 protein results in decreased susceptibility to the compound (PMID 21220912)
- Chloroquine inhibits the reaction [the compound results in decreased expression of SLC7A11 protein] (PMID 34302894)
- ferrostatin-1 inhibits the reaction [the compound results in decreased expression of SLC7A11 protein] (PMID 34302894)
- gap 27 peptide inhibits the reaction [the compound results in decreased expression of SLC7A11 protein] (PMID 34785303)
- Aspirin inhibits the reaction [the compound results in decreased activity of SOD1 protein] (PMID 37179038)
- [2-tert-butylhydroquinone co-treated with the compound] results in increased expression of SOD2 mRNA (PMID 32428544)
- [the compound co-treated with Lutein] results in decreased expression of SOD2 mRNA (PMID 24865317)
- Sodium Acetate inhibits the reaction [the compound results in decreased expression of SOD2 protein] (PMID 36372261)
- [the compound co-treated with Lutein] results in decreased expression of SOD3 mRNA (PMID 24865317)
- bafilomycin B1 promotes the reaction [the compound results in increased expression of SQSTM1 protein] (PMID 32738330)
- the compound promotes the reaction [bafilomycin B1 results in increased expression of SQSTM1 protein] (PMID 32738330)
- ginsenoside Rg3 inhibits the reaction [the compound results in increased expression of SQSTM1 protein] (PMID 34423507)
- Lithium Chloride promotes the reaction [the compound results in decreased expression of SQSTM1 protein] (PMID 31220555)
- [the compound co-treated with Lutein] results in decreased expression of SRXN1 mRNA (PMID 24865317)
- 4-methyl-N1-(3-phenylpropyl)benzene-1,2-diamine inhibits the reaction [the compound results in increased expression of STAT1 mRNA] (PMID 26546572)
- apelin-13 peptide inhibits the reaction [the compound results in increased phosphorylation of STAT1 protein] (PMID 37395757)
- apelin-13 peptide inhibits the reaction [the compound results in decreased expression of STAT3 protein] (PMID 37395757)
- apelin-13 peptide inhibits the reaction [the compound results in decreased phosphorylation of STAT3 protein] (PMID 37395757)
- aucubin inhibits the reaction [the compound results in increased phosphorylation of STAT3 protein] (PMID 32504734)
- Carbidopa inhibits the reaction [the compound results in increased phosphorylation of STAT3 protein] (PMID 34560070)
- Luteolin inhibits the reaction [the compound results in increased phosphorylation of STAT3 protein] (PMID 38103742)
- Oleanolic Acid inhibits the reaction [the compound results in increased phosphorylation of STAT3 protein] (PMID 31306688)
- [sarpogrelate co-treated with Carbidopa] inhibits the reaction [the compound results in increased phosphorylation of STAT3 protein] (PMID 34560070)
- sarpogrelate inhibits the reaction [the compound results in increased phosphorylation of STAT3 protein] (PMID 34560070)
- 4-methyl-N1-(3-phenylpropyl)benzene-1,2-diamine inhibits the reaction [the compound results in increased expression of TBK1 mRNA] (PMID 26546572)
- [Etoposide co-treated with the compound co-treated with Bleomycin] results in decreased expression of TCP1 protein (PMID 29733421)
- Aspirin inhibits the reaction [the compound results in decreased expression of TFAM protein] (PMID 37179038)
- 2-(4-(2-carboxyethyl)phenethylamino)-5'-N-ethylcarboxamidoadenosine inhibits the reaction [[Phosphorus, Dietary co-treated with the compound] results in increased expression of TGFB1 protein] (PMID 39332792)
- [Phosphorus, Dietary co-treated with the compound] results in increased expression of TGFB1 protein (PMID 39332792)
- TGFB1 protein results in decreased susceptibility to [Cyclophosphamide co-treated with the compound co-treated with Melphalan co-treated with Thiotepa] (PMID 9509296)
- TIMD2 inhibits the reaction [the compound results in increased expression of TGFB1 mRNA] (PMID 20702592)
- TIMD2 inhibits the reaction [the compound results in increased expression of TNF mRNA] (PMID 20702592)
- TIMD2 inhibits the reaction [the compound results in increased expression of TRP53 protein] (PMID 20702592)
- TIMD2 results in decreased susceptibility to the compound (PMID 20702592)
- 8-(4-chloro-phenylthio)-2'-O-methyladenosine-3'-5'-cyclic monophosphate inhibits the reaction [the compound results in decreased localization of TJP1 protein] (PMID 21745194)
- Quercetin inhibits the reaction [the compound results in decreased expression of TJP1 protein] (PMID 38490643)
- [the compound co-treated with Lipopolysaccharides] results in increased expression of TLR4 protein (PMID 21148032)
- [the compound promotes the reaction [Lipopolysaccharides binds to TLR4 protein]] which results in increased expression of TNF protein (PMID 21148032)
- TLR4 protein promotes the reaction [[the compound co-treated with Lipopolysaccharides] results in increased expression of TNF protein] (PMID 21148032)
- 4-methyl-N1-(3-phenylpropyl)benzene-1,2-diamine inhibits the reaction [the compound results in increased expression of TLR6 mRNA] (PMID 26546572)
- 1,3-dimethylthiourea inhibits the reaction [the compound results in increased expression of TNF mRNA] (PMID 15701814, 23384965)
- 2-(4-(2-carboxyethyl)phenethylamino)-5'-N-ethylcarboxamidoadenosine inhibits the reaction [[Phosphorus, Dietary co-treated with the compound] results in increased expression of TNF protein] (PMID 39332792)
- 3-(3-chloro-4-hydroxyphenylamino)-4-(4-nitrophenyl)-1H-pyrrole-2,5-dione inhibits the reaction [the compound results in increased expression of TNF mRNA] (PMID 24560772)
- [3-(4-dimethylamino-naphthalen-1-ylmethylene)-1,3-dihydro-indol-2-one co-treated with the compound] results in increased expression of TNF mRNA (PMID 34658261)
- 4-methyl-N1-(3-phenylpropyl)benzene-1,2-diamine inhibits the reaction [the compound results in increased expression of TNF protein] (PMID 26546572)
- anemoside B4 inhibits the reaction [the compound results in increased expression of TNF protein] (PMID 32991863)
- apelin-13 peptide inhibits the reaction [the compound results in increased expression of TNF protein] (PMID 37395757)
- apelin-13 peptide inhibits the reaction [the compound results in increased secretion of TNF protein] (PMID 37395757)
- Aspirin inhibits the reaction [the compound results in increased expression of TNF mRNA] (PMID 37179038)
- Aspirin inhibits the reaction [the compound results in increased expression of TNF protein] (PMID 37179038)
- astilbin inhibits the reaction [the compound results in increased expression of TNF protein] (PMID 29471006)
- aucubin inhibits the reaction [the compound results in increased expression of TNF protein] (PMID 32504734)
- Carnosine inhibits the reaction [the compound results in increased expression of TNF mRNA] (PMID 29191451)
- Celecoxib inhibits the reaction [the compound results in increased expression of TNF protein] (PMID 20844471)
- Chlorogenic Acid inhibits the reaction [the compound results in increased expression of TNF protein] (PMID 25043994)
- [the compound co-treated with Lipopolysaccharides] results in increased expression of TNF protein (PMID 21148032)
- [the compound co-treated with TNF protein] results in increased expression of XAF1 mRNA (PMID 23103562)
- [the compound co-treated with Vinorelbine] results in decreased expression of TNF mRNA (PMID 21544650)
- the compound inhibits the reaction [[9,10-Dimethyl-1,2-benzanthracene co-treated with Croton Oil] results in increased expression of TNF mRNA] (PMID 37352108)
- coenzyme Q10 inhibits the reaction [the compound results in increased expression of TNF protein] (PMID 20510337)
- Curcumin inhibits the reaction [the compound results in increased expression of TNF protein] (PMID 36178099)
- Drugs, Chinese Herbal inhibits the reaction [the compound results in decreased expression of TNF mRNA] (PMID 21837983)
- erdosteine inhibits the reaction [the compound results in increased expression of TNF mRNA] (PMID 26193055)
- erdosteine inhibits the reaction [the compound results in increased expression of TNF protein] (PMID 26193055)
- Hemin inhibits the reaction [the compound results in increased expression of TNF protein] (PMID 27815112)
- Luteolin inhibits the reaction [the compound results in increased expression of TNF protein] (PMID 23770416)
- Minocycline inhibits the reaction [the compound results in increased expression of TNF mRNA] (PMID 37769865)
- Oleanolic Acid inhibits the reaction [the compound results in increased expression of TNF protein] (PMID 31306688)
- pevonedistat inhibits the reaction [the compound results in increased expression of TNF protein] (PMID 34476871)
- [Phosphorus, Dietary co-treated with 1-(4-(6-bromobenzo(1,3)dioxol-5-yl)-3a,4,5,9b-tetrahydro-3H-cyclopenta(c)quinolin-8-yl)ethanone] inhibits the reaction [the compound results in increased expression of TNF protein] (PMID 38795875)
- [Phosphorus, Dietary co-treated with the compound] results in increased expression of TNF protein (PMID 39332792)
- pinitol inhibits the reaction [the compound results in increased expression of TNF protein] (PMID 29752894)
- pirinixic acid inhibits the reaction [the compound results in increased expression of TNF mRNA] (PMID 15814532)
- pirinixic acid inhibits the reaction [the compound results in increased expression of TNF protein] (PMID 15814532)
- pyrazolanthrone inhibits the reaction [[the compound co-treated with TNF protein] results in increased expression of XAF1 mRNA] (PMID 23103562)
- [sarpogrelate co-treated with Carbidopa] inhibits the reaction [the compound results in increased expression of TNF protein] (PMID 34560070)
- sarpogrelate inhibits the reaction [the compound results in increased expression of TNF protein] (PMID 34560070)
- SB 203580 inhibits the reaction [the compound results in increased expression of TNF mRNA] (PMID 15701814)
- SB 203580 inhibits the reaction [the compound results in increased expression of TNF protein] (PMID 15701814)
- SB 216763 inhibits the reaction [the compound results in increased expression of TNF mRNA] (PMID 24560772)
- pevonedistat inhibits the reaction [the compound results in decreased expression of TNFAIP3 mRNA] (PMID 34476871)
- SB 203580 inhibits the reaction [the compound results in increased expression of TNFRSF1A protein] (PMID 15701814)
- TNFRSF1A protein affects the susceptibility to the compound (PMID 20159942)
- SB 203580 inhibits the reaction [the compound results in increased expression of TNFRSF1B protein] (PMID 15701814)
- 4-methyl-N1-(3-phenylpropyl)benzene-1,2-diamine inhibits the reaction [the compound results in increased expression of TNFSF14 mRNA] (PMID 26546572)
- sarpogrelate inhibits the reaction [the compound results in increased expression of TPH1 protein] (PMID 34560070)
- [the compound co-treated with Vinorelbine] results in decreased expression of TRAF1 mRNA (PMID 21544650)
- TRAF2 protein affects the susceptibility to the compound (PMID 20159942)
- 4-methyl-N1-(3-phenylpropyl)benzene-1,2-diamine inhibits the reaction [the compound results in increased expression of TRAF3 mRNA] (PMID 26546572)
- 3-(5-(2,3-dichlorophenyl)-1H-tetrazol-1-yl)methylpyridine inhibits the reaction [the compound results in increased expression of TRP53 protein] (PMID 25308879)
- 6-chloro-2,3,4,9-tetrahydro-1H-carbazole-1-carboxamide inhibits the reaction [Resveratrol inhibits the reaction [the compound results in increased acetylation of TRP53 protein]] (PMID 21593185)
- ambrisentan inhibits the reaction [the compound results in increased expression of TRP53 protein] (PMID 39892498)
- arachidonyl-2-chloroethylamide inhibits the reaction [the compound results in increased phosphorylation of TRP53 protein] (PMID 31256211)
- Chlorogenic Acid inhibits the reaction [the compound results in increased expression of TRP53 protein] (PMID 25043994)
- the compound results in increased expression of and results in increased acetylation of TRP53 protein (PMID 34089817)
- the compound results in increased expression of and results in increased phosphorylation of TRP53 protein (PMID 15983031, 35842499)
- the compound results in increased phosphorylation of and results in increased acetylation of TRP53 protein (PMID 24560772)
- the compound results in increased phosphorylation of and results in increased expression of TRP53 protein (PMID 17670903)
- coenzyme Q10 inhibits the reaction [the compound results in increased expression of TRP53 protein] (PMID 20510337)
- cyclohexyl carbamic acid 3'-carbamoylbiphenyl-3-yl ester inhibits the reaction [the compound results in increased phosphorylation of TRP53 protein] (PMID 31256211)
- erdosteine inhibits the reaction [the compound affects the localization of TRP53 protein modified form] (PMID 26193055)
- erdosteine inhibits the reaction [the compound results in increased phosphorylation of TRP53 protein] (PMID 26193055)
- ginkgolide B inhibits the reaction [the compound results in increased expression of TRP53 mRNA] (PMID 26768586)
- ginkgolide B inhibits the reaction [the compound results in increased expression of TRP53 protein] (PMID 26768586)
- Lithium Chloride inhibits the reaction [the compound results in increased expression of TRP53 mRNA] (PMID 39608515)
- Lithium Chloride inhibits the reaction [the compound results in increased expression of TRP53 protein] (PMID 39608515)
- Lithium Chloride promotes the reaction [PTC-209 promotes the reaction [the compound results in increased expression of TRP53 mRNA]] (PMID 39608515)
- Luteolin inhibits the reaction [the compound results in increased expression of TRP53 protein] (PMID 23770416)
- pifithrin inhibits the reaction [6-chloro-2,3,4,9-tetrahydro-1H-carbazole-1-carboxamide inhibits the reaction [Resveratrol inhibits the reaction [the compound results in increased acetylation of TRP53 protein]]] (PMID 21593185)
- pifithrin inhibits the reaction [the compound results in increased acetylation of TRP53 protein] (PMID 21593185)
- pifithrin inhibits the reaction [the compound results in increased phosphorylation of and results in increased expression of TRP53 protein] (PMID 17670903)
- PTC-209 inhibits the reaction [the compound results in increased expression of TRP53 protein] (PMID 39608515)
- PTC-209 promotes the reaction [the compound results in increased expression of TRP53 mRNA] (PMID 39608515)
- Resveratrol inhibits the reaction [the compound results in increased acetylation of TRP53 protein] (PMID 21593185)
- SB 216763 inhibits the reaction [the compound affects the localization of TRP53 protein] (PMID 24560772)
- SB 216763 inhibits the reaction [the compound results in increased phosphorylation of TRP53 protein] (PMID 24560772)
- TRP53 protein affects the susceptibility to the compound (PMID 12185594, 17670903, 20477944)
- TRP53 protein results in increased susceptibility to the compound (PMID 21552291)
- Ursodeoxycholic Acid inhibits the reaction [the compound results in increased expression of TRP53 protein] (PMID 18558085)
- Imatinib Mesylate inhibits the reaction [the compound results in increased phosphorylation of TRP73 protein] (PMID 35219798)
- TRP73 alternative form results in decreased susceptibility to the compound (PMID 22002055)
- TRPA1 protein modified form results in increased susceptibility to the compound (PMID 21481532)
- [the compound co-treated with Lutein] results in decreased expression of TXNRD1 mRNA (PMID 24865317)
- UNG results in increased susceptibility to the compound (PMID 21357694)
- Aspirin inhibits the reaction [the compound results in decreased expression of UQCRC2 mRNA] (PMID 37179038)
- USP18 protein results in decreased susceptibility to the compound (PMID 22752428)
- pirinixic acid inhibits the reaction [the compound results in increased expression of VCAM1 mRNA] (PMID 15814532)
- ambrisentan inhibits the reaction [the compound results in decreased expression of VEGFA protein] (PMID 39892498)
- the compound inhibits the reaction [[9,10-Dimethyl-1,2-benzanthracene co-treated with Croton Oil] results in increased expression of VEGFA mRNA] (PMID 37352108)
- Imatinib Mesylate inhibits the reaction [the compound results in increased phosphorylation of YAP1 protein] (PMID 35219798)

Effects on cell and tissue processes:
- the compound results in increased activation of protein kinase activity, in Kidney (PMID 29476062)
- [the compound results in increased activation of protein kinase activity] which results in increased AMP-activated protein kinase activity, in Kidney (PMID 29476062)
- trichostatin A promotes the reaction [the compound results in increased activation of protein kinase activity], in Kidney (PMID 29476062)
- trichostatin A promotes the reaction [[the compound results in increased activation of protein kinase activity] which results in increased AMP-activated protein kinase activity], in Kidney (PMID 29476062)
- the compound results in decreased activation of protein kinase B activity, in Lung (PMID 29148169)
- the compound results in increased alkaline phosphatase activity, in Liver (PMID 28606469, 28782499)
- Resveratrol inhibits the reaction [the compound results in increased alkaline phosphatase activity], in Liver (PMID 28606469)
- the compound results in decreased antral ovarian follicle growth, in Ovarian Follicle (PMID 31874189)
- [the compound results in increased apoptotic process] which results in increased apoptotic body, in Colon, Cell Line, Tumor (PMID 24676941)
- the compound results in increased apoptotic chromosome condensation, in Kidney (PMID 32856486)
- nutlin 3 inhibits the reaction [the compound results in increased apoptotic chromosome condensation], in Kidney (PMID 32856486)
- [Caffeine co-treated with the compound] results in increased apoptotic DNA fragmentation, in T-Lymphocytes, Cell Line, Tumor (PMID 9098629)
- the compound results in increased apoptotic DNA fragmentation, in Cell Line, Tumor (PMID 9921918)
- the compound results in increased apoptotic DNA fragmentation, in Kidney Cortex (PMID 31493026)
- SLC22A1 protein affects the reaction [the compound results in increased apoptotic DNA fragmentation], in Kidney Cortex (PMID 31493026)
- SLC22A2 protein affects the reaction [the compound results in increased apoptotic DNA fragmentation], in Kidney Cortex (PMID 31493026)
- ATG7 gene mutant form inhibits the reaction [trichostatin A inhibits the reaction [the compound results in increased apoptotic nuclear changes]], in Kidney Tubules, Proximal, Epithelial Cells, Cell Line (PMID 29476062)
- ATG7 gene mutant form promotes the reaction [the compound results in increased apoptotic nuclear changes], in Kidney Tubules, Proximal, Epithelial Cells, Cell Line (PMID 29476062)
- Chloroquine inhibits the reaction [trichostatin A inhibits the reaction [the compound results in increased apoptotic nuclear changes]], in Kidney Tubules, Proximal, Epithelial Cells (PMID 29476062)
- the compound results in increased apoptotic nuclear changes, in Kidney Tubules, Proximal, Epithelial Cells, Cell Line (PMID 29476062)
- trichostatin A inhibits the reaction [the compound results in increased apoptotic nuclear changes], in Kidney Tubules, Proximal, Epithelial Cells, Cell Line (PMID 29476062)
- 2-tert-butylhydroquinone inhibits the reaction [the compound results in increased apoptotic process], in Hair Cells, Auditory, Cell Line, Transformed (PMID 32428544)
- [3-(4-dimethylamino-naphthalen-1-ylmethylene)-1,3-dihydro-indol-2-one co-treated with the compound] results in increased apoptotic process, in Kidney Cortex (PMID 34658261)
- [3-(4-dimethylamino-naphthalen-1-ylmethylene)-1,3-dihydro-indol-2-one co-treated with the compound] results in increased apoptotic process, in Kidney Medulla (PMID 34658261)
- 3-(5-(2,3-dichlorophenyl)-1H-tetrazol-1-yl)methylpyridine inhibits the reaction [the compound results in increased apoptotic process], in Kidney (PMID 25308879)
- 3-methyladenine affects the reaction [GSK3B protein affects the reaction [the compound results in increased apoptotic process]], in Cochlea, Cell Line, Transformed (PMID 31220555)
- 3-methyladenine inhibits the reaction [Lithium Chloride inhibits the reaction [the compound results in increased apoptotic process]], in Cochlea, Cell Line, Transformed (PMID 31220555)
- 5-aminoisoquinoline promotes the reaction [the compound results in increased apoptotic process], in Colon, Cell Line, Tumor (PMID 24676941)
- Acetylcysteine inhibits the reaction [the compound results in increased apoptotic process], in Ovarian Follicle (PMID 33031932)
- anemoside B4 inhibits the reaction [the compound results in increased apoptotic process], in Kidney Tubules (PMID 32991863)
- apelin-13 peptide inhibits the reaction [the compound results in increased apoptotic process], in Cochlea, Hair Cells, Auditory (PMID 37395757)
- ART1 protein inhibits the reaction [the compound results in increased apoptotic process], in Colon, Cell Line, Tumor (PMID 24676941)
- astilbin inhibits the reaction [the compound results in increased apoptotic process], in Kidney (PMID 29471006)
- benzyloxycarbonyl-valyl-alanyl-aspartic acid analog inhibits the reaction [the compound results in increased apoptotic process], in NIH 3T3 Cells (PMID 28975372)
- benzyloxycarbonyl-valyl-alanyl-aspartic acid analog inhibits the reaction [TNF protein promotes the reaction [the compound results in increased apoptotic process]], in Kidney Tubules, Proximal, Cells, Cultured (PMID 23103562)
- BIX 01294 inhibits the reaction [the compound results in increased apoptotic process], in Organ of Corti, Hair Cells, Auditory (PMID 23429292)
- [Caffeine co-treated with the compound] results in increased apoptotic process, in T-Lymphocytes, Cell Line, Tumor (PMID 9098629)
- Carbidopa inhibits the reaction [the compound results in increased apoptotic process], in Kidney Tubules, Proximal, Epithelial Cells (PMID 34560070)
- ceric oxide inhibits the reaction [the compound results in increased apoptotic process], in Embryo, Mammalian, Fibroblasts, Cell Line (PMID 29879412)
- ceric oxide inhibits the reaction [the compound results in increased apoptotic process], in Embryo, Mammalian, Fibroblasts, Cell Line, Transformed (PMID 29879412)
- [the compound co-treated with NAc-Sar-Gly-Val-(d-allo-Ile)-Thr-Nva-Ile-Arg-ProNEt] results in increased apoptotic process, in Endothelial Cells (PMID 16166447)
- [the compound co-treated with PTC-209] results in increased apoptotic process, in Organ of Corti, Cell Line, Transformed (PMID 39608515)
- the compound results in increased apoptotic process, in Cell Line, Tumor (PMID 9921918)
- the compound results in increased apoptotic process, in Myoblasts, Cell Line (PMID 12192598)
- the compound results in increased apoptotic process, in Sensory Receptor Cells, Cell Line (PMID 18558085)
- the compound results in increased apoptotic process, in Lymphoid Tissue (PMID 12227071)
- the compound results in increased apoptotic process, in Intestine, Small, Epithelium (PMID 10753191)
- the compound results in increased apoptotic process, in Colon, Cell Line, Tumor (PMID 24676941)
- the compound results in increased apoptotic process, in Kidney Tubules, Proximal, Epithelial Cells, Cell Line, Transformed (PMID 23625948)
- the compound results in increased apoptotic process, in Kidney (PMID 25308879, 29471006, 32856486)
- the compound results in increased apoptotic process, in Kidney Tubules, Proximal, Cells, Cultured (PMID 23103562)
- the compound results in increased apoptotic process, in Spermatogonia (PMID 24704392)
- the compound results in increased apoptotic process, in Kidney, Kidney Cortex (PMID 25665769)
- the compound results in increased apoptotic process, in Kidney, Kidney Medulla (PMID 25665769)
- the compound results in increased apoptotic process, in Embryonic Stem Cells (PMID 25624349)
- the compound results in increased apoptotic process, in Organ of Corti, Cell Line, Transformed (PMID 26768586, 39608515)
- the compound results in increased apoptotic process, in Organ of Corti, Epithelium (PMID 23429292)
- the compound results in increased apoptotic process, in Organ of Corti, Hair Cells, Auditory (PMID 23429292)
- the compound results in increased apoptotic process, in NIH 3T3 Cells (PMID 28975372)
- the compound results in increased apoptotic process, in Embryo, Mammalian, Fibroblasts, Cell Line (PMID 29879412)
- the compound results in increased apoptotic process, in Embryo, Mammalian, Fibroblasts, Cell Line, Transformed (PMID 29879412)
- the compound results in increased apoptotic process, in Kidney Tubules (PMID 32991863, 35279909)
- the compound results in increased apoptotic process, in Cochlea, Cell Line, Transformed (PMID 31220555)
- the compound results in increased apoptotic process, in Skin, Fibroblasts, Cell Line (PMID 29027213)
- the compound results in increased apoptotic process, in Hair Cells, Auditory, Cell Line, Transformed (PMID 32428544)
- the compound results in increased apoptotic process, in Kidney Tubules, Proximal, Epithelial Cells (PMID 34560070)
- the compound results in increased apoptotic process, in Ovarian Follicle (PMID 33031932)
- the compound results in increased apoptotic process, in Kidney Glomerulus, Cell Line (PMID 36372261)
- the compound results in increased apoptotic process, in Cochlea, Hair Cells, Auditory (PMID 37395757)
- the compound results in increased apoptotic process, in Hair Cells, Auditory, Cells, Cultured (PMID 36965608)
- the compound results in increased apoptotic process, in Hair Cells, Auditory, Cell Line (PMID 36965608)
- the compound results in increased apoptotic process, in Cochlea, Cells, Cultured (PMID 38688426)
- [the compound results in increased apoptotic process] which results in increased expression of ANXA5 protein, in Hair Cells, Auditory, Cell Line (PMID 36965608)
- ginkgolide B inhibits the reaction [the compound results in increased apoptotic process], in Organ of Corti, Cell Line, Transformed (PMID 26768586)
- GSK3B protein affects the reaction [the compound results in increased apoptotic process], in Cochlea, Cell Line, Transformed (PMID 31220555)
- IGF2 protein inhibits the reaction [the compound results in increased apoptotic process], in Myoblasts, Cell Line (PMID 12192598)
- Lithium Chloride inhibits the reaction [the compound results in increased apoptotic process], in Cochlea, Cell Line, Transformed (PMID 31220555)

Compound: Cisplatin (MeSH D002945)
